A human disease entry

Genes
* (PCKDC) PCK1 (phosphoenolpyruvate carboxykinase 1)
* (PCKDM) PCK2 (phosphoenolpyruvate carboxykinase 2, mitochondrial)

Pathways
* Glycolysis / Gluconeogenesis (hsa00010)
* Citrate cycle (TCA cycle) (hsa00020)
* Pyruvate metabolism (hsa00620)

Networks
* Citrate cycle and pyruvate metabolism (nt06031)

The disease described above: Phosphoenolpyruvate carboxykinase deficiency
KEGG disease H02520
Category: Inherited metabolic disorder

Phosphoenolpyruvate carboxykinase deficiency (PCKD) is a rare disorder of gluconeogenesis presenting with recurrent hypoglycemia, hepatic dysfunction, and lactic acidosis. There are two discrete subcellular isoforms of phosphoenolpyruvate carboxykinase (PCK): cytosolic PCK (encoded by PCK1) and mitochondrial PCK (encoded by PCK2). Mutations in PCK1 have been detected in affected individuals.

Classification
* Human diseases in ICD-11 classification > 05 Endocrine, nutritional or metabolic diseases > Metabolic disorders > Inborn errors of metabolism > 5C53  Inborn errors of energy metabolism
* Pathway-based classification of diseases > Carbohydrate metabolism > nt06031  Citrate cycle and pyruvate metabolism

Cross-references
* ICD-11: 5C53.0Y
* MeSH: C536654 C564890
* OMIM: 261680 261650

References
* Santra S et al. Cytosolic phosphoenolpyruvate carboxykinase deficiency presenting with acute liver failure following gastroenteritis. Mol Genet Metab 118:21-7 (2016) doi:10.1016/j.ymgme.2016.03.001
* Bodnar AG et al. Nuclear complementation restores mtDNA levels in cultured cells from a patient with mtDNA depletion. Am J Hum Genet 53:663-9 (1993) PMID:8394647
* Mendez-Lucas A et al. PEPCK-M expression in mouse liver potentiates, not replaces, PEPCK-C mediated gluconeogenesis. J Hepatol 59:105-13 (2013) doi:10.1016/j.jhep.2013.02.020
* Adams DR et al. Three rare diseases in one Sib pair: RAI1, PCK1, GRIN2B mutations associated with Smith-Magenis Syndrome, cytosolic PEPCK deficiency and NMDA receptor glutamate  insensitivity. Mol Genet Metab 113:161-70 (2014) PMID:24863970 [PCKDC]
